CELF6
Type: protein
Organism: Homo sapiens
Identifier: Q96J87
Protein name: CUGBP Elav-like family member 6

Curated causal relations that act on it:
1. SCF-betaTRCP (complex: SKP1, CUL1, BTRC) destabilizes CELF6 by ubiquitination.
  Evidence (PMID 31534127; Homo sapiens, HCT-116 cell): CELF6 is degraded by ubiquitin-dependent proteasome pathway. The cell cycle-dependent expression of CELF6 is mediated through the ubiquitin-proteasome pathway, SCF-β-TrCP recognizes a nonphospho motif in CELF6 and regulates its proteasomal degradation.